# Absidia capillata Drug Metabolism (SMP0128803)

Organism: Homo sapiens
Category: Metabolic

## Compounds and other labels in the diagram
Amino acids; Protein